Reaction: H2O + L-Malyl-CoA <-> Coenzyme A + Malate (SABIO-RK)

Haloarcula marismortui: (3S)-malyl-CoA thioesterase (EC 3.1.2.30), aceB (Q5V0X0). Source: A methylaspartate cycle in haloarchaea (PMID 21252347).
  - H2O + L-Malyl-CoA => Coenzyme A + Malate; cofactor Mg2+; recombinant; pH 7, 37 °C; Vmax 4.667e-06 mol s^-1 g^-1, Km(L-Malyl-CoA) 0.00013 M
Haloarcula marismortui: (3S)-malyl-CoA thioesterase (EC 3.1.2.30), citE1 (Q5V463). Source: A methylaspartate cycle in haloarchaea (PMID 21252347).
  - L-Malyl-CoA + H2O => Coenzyme A + Malate; cofactor Mg2+; recombinant; pH 7, 37 °C; Vmax 1.333e-05 mol s^-1 g^-1, Km(L-Malyl-CoA) 0.0006 M